TGFBR3: pathway-derived functional interactions
Reactome functional interaction network. Organism: Homo sapiens.

TGFBR3 acts on [activation, catalysis, inhibition, shared input] TGFBR1.
TGFBR3 acts on [activation, shared input] FKBP1A.
TGFBR3 acts on [activation] FGF1, FGF10, FGF17, FGF20, FGF22, FGF23, FGF3, FGF4, FGF5, FGF6, FGF8, FGF9.
TGFBR3 acts on and is inhibited (-) by [activation, inhibition] FGFR1.
TGFBR3 inhibits (-) [inhibition] ACVR1B, ACVR1C, ACVR2B, BMP2, BMPR1A, BMPR1B, BMPR2, INHBB.
TGFBR3 inhibits (-) and is acted on by [catalysis, inhibition, same complex, same reaction, shared input] TGFBR2.
TGFBR3 is acted on by [activation] CCN2.
TGFBR3 is acted on by [catalysis, same complex, same reaction, shared input] TGFB1.
TGFBR3 is acted on by [catalysis] APH1A, APH1B, MMP14, NCSTN, PSEN1, PSEN2, PSENEN.
TGFBR3 is functionally linked, without direction, to [same complex, same reaction, shared input] ACVR2A, FGF2, GIPC1, INHBA, TGFB2.
TGFBR3 is functionally linked, without direction, to [same complex, shared input] ARRB1, ARRB2, INHA.
TGFBR3 is functionally linked, without direction, to [shared input] OCLN, PARD6A, TGFBRAP1.
TGFBR3 is inhibited by (-) [inhibition] ANOS1, BAMBI, TIMP1, TIMP2.